# PAX9
Organism: Homo sapiens
Identifier: P55771
Protein name: Paired box protein Pax-9

Regulation collected from pathway and interaction resources:
KDM5B (Lysine-specific demethylase 5B) activates PAX9 [HPRD, Lit-BM-17, SIGNOR; PMID 12657635, 17373667, 17973255]
hsa-miR-130b-3p targets the mRNA of PAX9 [miRTarBase; PMID 34183777]
Binding partners, no direction known: MSX1 [HINT, HPRD; PMID 15721141, 16651263]

Intercellular roles and location: intracellular